Snx10 (MGI:MGI:1919232)
GO-CAM causal activity model. Organism: Mus musculus.

Annotated activities:
- Snx10 acts causally upstream of or within bone remodeling (occurs in cranium) [PMID 25811986]
- Snx10 acts causally upstream of or within bone mineralization involved in bone maturation (occurs in compact bone) [PMID 25811986]
- Snx10 acts causally upstream of or within endocytosis (occurs in osteoclast) [PMID 25811986]
- Snx10 acts causally upstream of or within cellular response to leukemia inhibitory factor [PMID 20439489]
- Snx10 acts causally upstream of or within bone remodeling (occurs in long bone) [PMID 25811986]
- Snx10 acts causally upstream of or within calcium ion homeostasis [PMID 25811986]
- Snx10 acts causally upstream of or within tooth eruption [PMID 25811986]
- Snx10 acts causally upstream of or within ruffle assembly (occurs in osteoclast) [PMID 25811986]
- Snx10 acts causally upstream of or within bone resorption (occurs in osteoclast) [PMID 25811986]
- Snx10 acts causally upstream of or within gastric acid secretion (occurs in stomach) [PMID 25811986]
Other statements:
- Snx10 (located in apical cytoplasm (part of stomach fundus gastric gland; part of peptic cell)) [PMID 25811986]
- Snx10 (located in secretory granule (part of stomach fundus gastric gland; part of peptic cell)) [PMID 25811986]